FBXO30: innate immunity interactions
Curated in InnateDB. Organism: Homo sapiens.

NEDD8 physically associates with FBXO3 (physical association). anti tag coimmunoprecipitation, epithelial cell, embryonic kidney cell line, PMID 21145461